POLR2C (polymerase (RNA) II (DNA directed) polypeptide C, 33kDa)
Signalling relations curated in SPIKE. Organism: Homo sapiens.

Member of: RNAPIIo (complex); RNA Polymerase II holoenzyme complex (unphosphoryl (complex); RNA Polymerase II holoenzyme complex (hypophosphor (complex); RNA polymerase II (complex)
Interacts with: SMARCC2 (IP) [PMID 16169070, 16713569]; ERG28 (IP) [PMID 16169070]; MED10 (Y2H) [PMID 17145710]; RIF1 (Y2H) [PMID 17145710]; ATF4 (IP) [PMID 12860379, 16189514]; UBE2W (Y2H) [PMID 16169070, 17145710]; STC2 (IP) [PMID 16169070]; LRIF1 (Y2H) [PMID 16169070]; CCR5 (Y2H) [PMID 17145710]; MED19 (Y2H) [PMID 17145710]; EEF1A1 (IP) [PMID 16169070]; MED29 (Y2H) [PMID 17145710]; MED9 (Y2H) [PMID 17145710]; MED26 (Y2H) [PMID 17145710]